Deiodinase 1 inhibition leading to increased mortality via reduced anterior swim bladder inflation
Adverse outcome pathway 158, AOP-Wiki. Short name: DIO1i anterior swim bladder
OECD status: WPHA/WNT Endorsed

Abstract:
This AOP describes the sequence of events leading from deiodinase inhibition to increased mortality via reduced anterior swim bladder inflation. Thyroid hormones (THs) are critical during development and disruption of the TH system can interfere with normal development. Three types of iodothyronine deiodinases (DIO1-3) have been described in vertebrates that activate or inactivate THs and are therefore important mediators of TH action. While type II deiodinase (DIO2) has thyroxine (T4) as a preferred substrate and is mostly important for converting T4 to the more biologically active triiodothyronine (T3), type I deiodinase is capable of both converting T4 into T3 and converting rT3 to the inactive thyroid hormone 3,3’ T2. Inhibition of DIO1 thus reduces T3 levels.
However, partly because rT3, rather than T4, is the preferred substrate for DIO1, DIO1 inhibition is probably less important in causing reduced T3 levels when compared to DIO2 inhibition. Swim bladder inflation is known to be under TH control (Brown et al.,1988; Liu and Chan, 2002). Many fish species have a swim bladder which is a gas-filled organ that typically consists of two chambers (Robertson et al., 2007). The posterior chamber inflates during early development in the embryonic phase, while the anterior chamber inflates during late development in the larval phase. Both the posterior and the anterior chamber have an important role in regulating buoyancy, and the anterior chamber has an additional role in hearing (Robertson et al., 2017). This AOP describes how inhibition of DIO1 reduces levels of T3, thereby prohibiting proper inflation of the anterior chamber. Due to its role in regulating buoyancy, this results in reduced swimming performance. Since reduced swimming performance resuls in a decreased ability to forage and avoid predators, this reduces chances of survival. The final adverse outcome is a decrease of the population trajectory. Since many AOPs eventually lead to this more general adverse outcome at the population level, the more specific and informative adverse outcome at the organismal level, increased mortality, is used in the AOP title. Support for this AOP is mainly based on chemical exposures in zebrafish and fathead minnows (Cavallin et al., 2017; Godfrey et al., 2017; Stinckens et al., 2020).
This AOP is part of a larger AOP network describing how decreased synthesis and/or decreased biological activation of THs leads to incomplete or improper inflation of the swim bladder, leading to reduced swimming performance, increased mortality and decreased population trajectory (Knapen et al., 2018; Knapen et al., 2020; Villeneuve et al., 2018). Other than the difference in deiodinase (DIO) isoform, the current AOP is identical to the corresponding AOP leading from DIO2 inhibition to increased mortality via anterior swim bladder inflation (https://aopwiki.org/aops/156). The overall importance of DIO1 versus DIO2 in fish is not exactly clear. DIO1 inhibitors are often also inhibitors of DIO2 (Olker et al., 2019; Stinckens et al. 2018). In the ToxCast DIO1 inhibition single concentration assay, 219 out of 1820 chemicals were positive and 177 of these were also positive for DIO2 inhibition (viewed on 5/7/2022). This complicates the distinction between the relative contribution of DIO1 and DIO2 inhibition to reduced swim bladder inflation. The current state of the art suggests that DIO2 is more important than DIO1 in regulating swim bladder inflation. Six out of seven DIO1 inhibitors impaired posterior chamber inflation, but almost all of these compounds also inhibit DIO2 (Stinckens et al., 2018). Tetrachlorobisphenol A (TCBPA), the only compound that inhibits DIO1 and not DIO2, had no effect on the posterior swim bladder. Exposure to strong DIO2 inhibitors on the other hand affected posterior chamber inflation and/or surface area in all cases. Therefore AOP 156 may be of higher biological relevance compared to the AOP that is described here. Starting from reduced serum T3 levels, this AOP is also identical to the AOP leading from thyroperoxidase inhibition leading to increased mortality via reduced anterior swim bladder inflation (https://aopwiki.org/aops/159).

Events in order:
1. Molecular initiating event: Inhibition, Deiodinase 1 [molecular level]
2. Key event: Decreased, Triiodothyronine (T3) [tissue level]
3. Key event: Reduced, Anterior swim bladder inflation [organ level]
4. Key event: Reduced, Swimming performance [individual level]
5. Adverse outcome: Increased Mortality [population level]
6. Adverse outcome: Decrease, Population growth rate [population level]

Causal links:
- Inhibition, Deiodinase 1 -> Decreased, Triiodothyronine (T3) (adjacent, evidence low, quantitative understanding low)
- Decreased, Triiodothyronine (T3) -> Reduced, Anterior swim bladder inflation (adjacent, evidence moderate, quantitative understanding moderate)
- Reduced, Anterior swim bladder inflation -> Reduced, Swimming performance (adjacent, evidence moderate, quantitative understanding low)
- Reduced, Swimming performance -> Increased Mortality (adjacent, evidence moderate, quantitative understanding low)
- Increased Mortality -> Decrease, Population growth rate (adjacent, evidence moderate, quantitative understanding moderate)

Taxa (evidence): zebrafish (high), fathead minnow (high)
Life stages: Larvae (high)
Sex: Unspecific (moderate)

Background:
The larger AOP network describing the effect of deiodinase and thyroperoxidase inhibition on swim bladder inflation consists of 5 AOPs:
- Deiodinase 2 inhibition leading to increased mortality via reduced posterior swim bladder inflation: https://aopwiki.org/aops/155
- Deiodinase 2 inhibition leading to increased mortality via reduced anterior swim bladder inflation: https://aopwiki.org/aops/156
- Deiodinase 1 inhibition leading to increased mortality via reduced posterior swim bladder inflation : https://aopwiki.org/aops/157
- Deiodinase 1 inhibition leading to increased mortality via reduced anterior swim bladder inflation : https://aopwiki.org/aops/158
- Thyroperoxidase inhibition leading to increased mortality via reduced anterior swim bladder inflation: https://aopwiki.org/aops/159
The development of these AOPs was mainly based on a series of dedicated experiments (using a set of reference chemicals as prototypical stressors) in zebrafish and fathead minnow that form the core of the empirical evidence. Specific literature searches were used to add evidence from other studies, mainly in zebrafish and fathead minnow. No systematic review approach was applied.

Evidence for chemical initiation (Inhibition, Deiodinase 1):
Propylthiouracil (PTU) is the prototypical DIO1 inhibitor in mammals, although teleostean and amphibian DIO1 enzymes are less sensitive to inhibition by PTU (Orozco et al., 2003; Kuiper et al., 2006). Olker et al. (2019) identified 22 DIO1-specific inhibitors using a human recombinant DIO1 enzyme (e.g., genistein, 6-methyl-2-thiouracil, sulfasalazine). Another well-known inhibitor of DIO1 (and DIO2 and 3) is iopanoic acid (IOP). Renko et al. (2003, 2015) pointed out that IOP is actually a substrate of DIO1 (and DIO2 and 3) which is in line with its action as a competitive inhibotor. In fact, many compounds inhibit all three DIO isoforms. Olker et al. (2019) identified 93 compounds that inhibit DIOs 1, 2 and 3.

Regulatory relevance (Increased Mortality):
Increased mortality is one of the most common regulatory assessment endpoints, along with reduced growth and reduced reproduction.

Regulatory relevance (Decrease, Population growth rate):
Maintenance of sustainable fish and wildlife populations (i.e., adequate to ensure long-term delivery of valued ecosystem services) is a widely accepted regulatory goal upon which risk assessments and risk management decisions are based.

Overall assessment:
https://aopwiki.org/aops/157The attached document includes:
- Support for biological plausibility of KERs
- Support for essentiality of KEs
- Empirical support for KERs
- Dose and temporal concordance table covering the larger AOP network
Overall, the weight of evidence for the sequence of key events laid out in the AOP is moderate, and it should be noted that based on available evidence DIO2 seems to be more important than DIO1 in providing sufficient T3 for swim bladder inflation. The exact underlying mechanism of TH disruption leading to impaired swim bladder inflation is not exactly understood.

Domain of applicability:
Taxonomic: Organogenesis of the swim bladder begins with an evagination from the gut. In physostomous fish, a connection between the swim bladder and the gut is retained. In physoclystous fish, once initial inflation by gulping atmospheric air at the water surface has occurred, the swim bladder is closed off from the digestive tract and swim bladder volume is regulated by gas secretion into the swim bladder (Woolley and Qin, 2010). This AOP is currently mainly based on experimental evidence from studies on zebrafish and fathead minnows, physostomous fish with a two-chambered swim bladder. This AOP is not applicable to fish that do not have a second swim bladder chamber that inflates during larval development, e.g., the Japanese rice fish or medaka (Oryzias latipes).
Life stage: The current AOP is only applicable to larval development, which is the period where the anterior swim bladder chamber inflates. In all life stages, the conversion of T4 into more biologically active T3 is essential. Inhibition of deiodinase DIO1 therefore impacts swim bladder inflation in both early (https://aopwiki.org/aops/157) and late developmental life stages.
Sex: All key events in this AOP are plausibly applicable to both sexes. Sex differences are not often investigated in tests using early life stages of fish. For zebrafish and fathead minnow, it is currently unclear whether sex-related differences are important in determining the magnitude of the changes across the sequence of events in this AOP. Different fish species have different sex determination and differentiation strategies. Zebrafish do not have identifiable heteromorphic sex chromosomes and sex is determined by multiple genes and influenced by the environment (Nagabhushana and Mishra, 2016). Zebrafish are undifferentiated gonochorists since both sexes initially develop an immature ovary (Maack and Segner, 2003). Immature ovary development progresses until approximately the onset of the third week. Later, in female fish immature ovaries continue to develop further, while male fish undergo transformation of ovaries into testes. Final transformation into testes varies among male individuals, however finishes usually around 6 weeks post fertilization. Since the anterior chamber inflates around 21 days post fertilization in zebrafish, sex differences are expected to play a minor role in the current AOP. Fathead minnow gonad differentiation also occurs during larval development. Fathead minnows utilize a XY sex determination strategy and markers can be used to genotype sex in life stages where the sex is not yet clearly defined morphologically (Olmstead et al., 2011). Ovarian differentiation starts at 10 dph followed by rapid development (Van Aerle et al., 2004). At 25 dph germ cells of all stages up to the primary oocytes stage were present and at 120 dph, vitellogenic oocytes were present. The germ cells (spermatogonia) of the developing testes only entered meiosis around 90–120 dph. Mature testes with spermatozoa are present around 150 dph. Since the anterior chamber inflates around 14 days post fertilization (9 dph) in fathead minnows, sex differences are expected to play a minor role in the current AOP.

Essentiality of the key events:
Overall, the support for essentiality of the KEs is low since there is limited direct evidence from specifically designed experimental studies illustrating essentiality. This includes evidence from combined DIO1 and DIO2 knockdown studies in zebrafish showing the link with reduced posterior chamber inflation, but anterior chamber inflation was not studied. There is additional indirect evidence that reduced thyroid hormone synthesis causes reduced anterior swim bladder inflation: Chopra et al. (2019) showed that knockdown of dual oxidase, important for thyroid hormone synthesis, reduced anterior swim bladder inflation. It should be noted that dual oxidase also plays a role in oxidative stress. There is no specific evidence for the essentiality of DIO1 inhibition independent of DIO2 inhibition and DIO2 seems more important than DIO1 in providing sufficient T3 for proper swim bladder inflation. Therefore the overall evidence for essentiality is considered low.

Weight of evidence:
Biological plausibility: see Table. Overall, the weight of evidence for the biological plausibility of the KERs in the AOP is moderate since there is empirical support for an association between the sets of KEs and the KERs are plausible based on analogy to accepted biological relationships, but scientific understanding is not completely established.
Empirical support: see Table. Overall, the empirical support for the KERs in the AOP is moderate since dependent changes in sets of KEs following exposure to several specific stressors has been demonstrated, with limited evidence for dose and temporal concordance and some uncertainties.

Quantitative considerations:
Quantitative understanding of this AOP is currently lacking.

Potential applications:
A growing number of environmental pollutants are known to adversely affect the thyroid hormone system, and major gaps have been identified in the tools available for the identification, and the hazard and risk assessment of these thyroid hormone disrupting chemicals. Villeneuve et al. (2014) discussed the relevance of swim bladder inflation as a potential key event and endpoint of interest in fish tests. Knapen et al. (2020) provide an example of how the adverse outcome pathway (AOP) framework and associated data generation can address current testing challenges in the context of fish early-life stage tests, and fish tests in general. While the AOP is only applicable to fish, some of the upstream KEs are relevant across vertebrates. The taxonomic domain of applicability call of the KEs can be found on the respective pages. A suite of assays covering all the essential biological processes involved in the underlying toxicological pathways can be implemented in a tiered screening and testing approach for thyroid hormone disruption in fish, using the levels of assessment of the OECD’s Conceptual Framework for the Testing and Assessment of Endocrine Disrupting Chemicals as a guide. Specifically, for this AOP, deiodinase inhibition can be assessed using an in chemico assay, measurements of T3 levels could be added to the Fish Embryo Acute Toxicity (FET) test (OECD TG 236), the Fish Early Life Stage Toxicity (FELS) Test (OECD TG210) and the Fish Sexual Development Test (FSDT, OECD TG 234), and assessments of anterior chamber inflation and swimming performance could be added to the FELS Test and FSDT.
Thyroid hormone system disruption causes multiple unspecific effects. Addition of TH measurements could aid in increasing the diagnostic capacity of a battery of endpoints since they are specific to the TH system. A battery of endpoints would ideally include the MIE, the AO and TH levels as the causal link. It is also in this philosophy that TH measurements are currently being considered as one of the endpoints in project 2.64 of the OECD TG work plan, “Inclusion of thyroid endpoints in OECD fish Test Guidelines”. While T3 measurements showed low levels of variation and were highly predictive of downstream effects in dedicated experiments to support this AOP, more variability may be present in other studies. Because of the rapid development in fish, it is important to compare T3 levels within specific developmental stages. For example, clear changes in T3 levels have been observed in zebrafish at 14, 21 and 32 dpf (Stinckens et al., 2020) and in fathead minnows at 4, 6, 10, 14, 18 and 21 dpf (Nelson et al., 2016; Cavallin et al., 2017) using liquid chromatography tandem mass spectrometry (LC−MS/MS).
The overall importance of DIO1 versus DIO2 in fish is not exactly clear. The current state of the art suggests that DIO2 is more important than DIO1 in regulating swim bladder inflation. Therefore AOP 156 may be more relevant for applications compared to the AOP that is described here.

References:
Brown, C.L., Doroshov, S.I., Nunez, J.M., Hadley, C., Vaneenennaam, J., Nishioka, R.S., Bern, H.A., 1988. MATERNAL TRIIODOTHYRONINE INJECTIONS CAUSE INCREASES IN SWIMBLADDER INFLATION AND SURVIVAL RATES IN LARVAL STRIPED BASS, MORONE-SAXATILIS. Journal of Experimental Zoology 248, 168-176.
Cavallin, J.E., Ankley, G.T., Blackwell, B.R., Blanksma, C.A., Fay, K.A., Jensen, K.M., Kahl, M.D., Knapen, D., Kosian, P.A., Poole, S.T., Randolph, E.C., Schroeder, A.L., Vergauwen, L., Villeneuve, D.L., 2017. Impaired swim bladder inflation in early life stage fathead minnows exposed to a deiodinase inhibitor, iopanoic acid. Environmental Toxicology and Chemistry 36, 2942-2952.
Godfrey, A., Hooser, B., Abdelmoneim, A., Horzmann, K.A., Freemanc, J.L., Sepulveda, M.S., 2017. Thyroid disrupting effects of halogenated and next generation chemicals on the swim bladder development of zebrafish. Aquatic Toxicology 193, 228-235.
Knapen, D., Angrish, M.M., Fortin, M.C., Katsiadaki, I., Leonard, M., Margiotta-Casaluci, L., Munn, S., O'Brien, J.M., Pollesch, N., Smith, L.C., Zhang, X.W., Villeneuve, D.L., 2018. Adverse outcome pathway networks I: Development and applications. Environmental Toxicology and Chemistry 37, 1723-1733.
Knapen, D., Stinckens, E., Cavallin, J.E., Ankley, G.T., Holbech, H., Villeneuve, D.L., Vergauwen, L., 2020. Toward an AOP Network-Based Tiered Testing Strategy for the Assessment of Thyroid Hormone Disruption. Environmental Science & Technology 54, 8491-8499.
Liu, Y.W., Chan, W.K., 2002. Thyroid hormones are important for embryonic to larval transitory phase in zebrafish. Differentiation 70, 36-45.
Maack, G., Segner, H., 2003. Morphological development of the gonads in zebrafish. Journal of Fish Biology 62, 895-906.
Nagabhushana A, Mishra RK. 2016. Finding clues to the riddle of sex determination in zebrafish. Journal of Biosciences. 41(1):145-155.
Olmstead AW, Villeneuve DL, Ankley GT, Cavallin JE, Lindberg-Livingston A, Wehmas LC, Degitz SJ. 2011. A method for the determination of genetic sex in the fathead minnow, pimephales promelas, to support testing of endocrine-active chemicals. Environmental Science & Technology. 45(7):3090-3095.
Robertson, G.N., McGee, C.A.S., Dumbarton, T.C., Croll, R.P., Smith, F.M., 2007. Development of the swimbladder and its innervation in the zebrafish, Danio rerio. Journal of Morphology 268, 967-985.
Stinckens, E., Vergauwen, L., Blackwell, B.R., Anldey, G.T., Villeneuve, D.L., Knapen, D., 2020. Effect of Thyroperoxidase and Deiodinase Inhibition on Anterior Swim Bladder Inflation in the Zebrafish. Environmental Science & Technology 54, 6213-6223.
van Aerle R, Runnalls TJ, Tyler CR. 2004. Ontogeny of gonadal sex development relative to growth in fathead minnow. Journal of Fish Biology. 64(2):355-369.
Villeneuve, D., Angrish, M., Fortin, M., Katsiadaki, I., Leonard, M., Margiotta-Casaluci, L., Munn, S., O'Brien, J., Pollesch, N., Smith, L., Zhang, X., Knapen, D., 2018. Adverse Outcome Pathway Networks II: Network Analytics. Environ Toxicol Chem doi: 10.1002/etc.4124.
Villeneuve, D., Volz, D.C., Embry, M.R., Ankley, G.T., Belanger, S.E., Leonard, M., Schirmer, K., Tanguay, R., Truong, L., Wehmas, L., 2014. Investigating alternatives to the fish early-life stage test: a strategy for discovering and annotating adverse outcome pathways for early fish development. Environmental Toxicology and Chemistry 33, 158-169.
Woolley, L.D., Qin, J.G., 2010. Swimbladder inflation and its implication to the culture of marine finfish larvae. Reviews in Aquaculture 2, 181-190.